Enzyme: 5'-hydroxyaverantin dehydrogenase
EC 1.1.1.352
Class: Oxidoreductases > Acting on the CH-OH group of donors > With NAD+ or NADP+ as acceptor
Systematic name: (1'S,5'S)-hydroxyaverantin:NAD+ oxidoreductase
Also called: HAVN dehydrogenase; adhA (gene name)

Reaction
  (1) (1'S,5'S)-hydroxyaverantin + NAD+ = 5'-oxoaverantin + NADH + H+
  (2) (1'S,5'R)-hydroxyaverantin + NAD+ = 5'-oxoaverantin + NADH + H+

Reactions in KEGG
  (1'S,5'S)-5'-Hydroxyaverantin + NAD+ <=> 5'-Oxoaverantin + NADH + H+ (R10310)
  (1'S,5'R)-5'-Hydroxyaverantin + NAD+ <=> 5'-Oxoaverantin + NADH + H+ (R10311)

Substrates
  (1'S,5'S)-hydroxyaverantin; NAD+; (1'S,5'R)-hydroxyaverantin

Products
  5'-oxoaverantin; NADH; H+

Pathways
  Aflatoxin biosynthesis (map00254)
  Metabolic pathways (map01100)
  Biosynthesis of secondary metabolites (map01110)

Comment
  Isolated from the aflatoxin-producing mold Aspergillus parasiticus [2]. Involved in aflatoxin biosynthesis. 5'-Oxoaverantin will spontaneously form averufin by intramolecular ketalisation. cf. EC 4.2.1.142, 5'-oxoaverantin cyclase.

Orthologs
  5'-hydroxyaverantin dehydrogenase (ADHA, K17652)

History
  EC 1.1.1.352 created 2013

References
  Chang PK et al. adhA in Aspergillus parasiticus is involved in conversion of 5'-hydroxyaverantin to averufin. Appl Environ Microbiol 66:4715-9 (2000) PMID:11055914
  Sakuno E et al. Involvement of two cytosolic enzymes and a novel intermediate, 5'-oxoaverantin, in the pathway from 5'-hydroxyaverantin to averufin in aflatoxin biosynthesis. Appl Environ Microbiol 69:6418-26 (2003) PMID:14602595
